Organism: Homo sapiens

Regulation collected from pathway and interaction resources:
1. ALK (ALK tyrosine kinase receptor) activates [this gene product] [DIP, HINT, HPRD, PhosphoPoint, SPIKE, Wang; PMID 1848244, 11278720, 16713569]
2. PTPRZ1 (Receptor-type tyrosine-protein phosphatase zeta) inhibits [this gene product] [BioGRID, CellPhoneDB, HPMR, HPRD, SPIKE, Wang; PMID 10706604, 16814777, 16713569]
3. SDC3 (Syndecan-3) activates [this gene product] [HPRD, SPIKE, Wang; PMID 8175719, 16713569]
4. Signalling regulators without a cited paper, each inhibits [this gene product]: MEN1 [Wang]
5. FOSB+JUN complex induces transcription of [this gene product] [ExTRI, TRRUST; PMID 16199533, 19058221, 19331172, 19577542]
6. FOSB+JUNB complex induces transcription of [this gene product] [ExTRI, TRRUST; PMID 16199533, 19058221, 19331172, 19577542]
7. FOSB+JUND complex induces transcription of [this gene product] [ExTRI, TRRUST; PMID 16199533, 19058221, 19331172, 19577542]
8. FOSL1+JUN complex induces transcription of [this gene product] [ExTRI, TRRUST; PMID 16199533, 19058221, 19331172, 19577542]
9. FOSL1+JUNB complex induces transcription of [this gene product] [ExTRI, TRRUST; PMID 16199533, 19058221, 19331172, 19577542]
10. FOSL1+JUND complex induces transcription of [this gene product] [ExTRI, TRRUST; PMID 16199533, 19058221, 19331172, 19577542]
11. FOSL2+JUN complex induces transcription of [this gene product] [ExTRI, TRRUST; PMID 16199533, 19058221, 19331172, 19577542]
12. FOSL2+JUNB complex induces transcription of [this gene product] [ExTRI, TRRUST; PMID 16199533, 19058221, 19331172, 19577542]
13. FOSL2+JUND complex induces transcription of [this gene product] [ExTRI, TRRUST; PMID 16199533, 19058221, 19331172, 19577542]
14. FOS+JUN complex induces transcription of [this gene product] [ExTRI, TRRUST; PMID 16199533, 19058221, 19331172, 19577542]
15. FOS+JUNB complex induces transcription of [this gene product] [ExTRI, TRRUST; PMID 16199533, 19058221, 19331172, 19577542]
16. FOS+JUND complex induces transcription of [this gene product] [ExTRI, TRRUST; PMID 16199533, 19058221, 19331172, 19577542]
17. JUN complex induces transcription of [this gene product] [ExTRI, TRRUST; PMID 16199533, 19058221, 19331172, 19577542]
18. JUNB complex induces transcription of [this gene product] [ExTRI, TRRUST; PMID 16199533, 19058221, 19331172, 19577542]
19. JUNB+JUND complex induces transcription of [this gene product] [ExTRI, TRRUST; PMID 16199533, 19058221, 19331172, 19577542]
20. JUND complex induces transcription of [this gene product] [ExTRI, TRRUST; PMID 16199533, 19058221, 19331172, 19577542]
21. JUN+JUNB complex induces transcription of [this gene product] [ExTRI, TRRUST; PMID 16199533, 19058221, 19331172, 19577542]
22. JUN+JUND complex induces transcription of [this gene product] [ExTRI, TRRUST; PMID 16199533, 19058221, 19331172, 19577542]
23. HOXA5 (Homeobox protein Hox-A5) induces transcription of [this gene product] [DoRothEA-A, ExTRI, HTRI, HTRIdb, PAZAR, TFactS, TRRUST, DoRothEA confidence A; PMID 15757903]
24. JUN (Transcription factor Jun) induces transcription of [this gene product] [ExTRI, HOCOMOCO, TRRUST, DoRothEA confidence A; PMID 16199533]
25. SOX10 (Transcription factor SOX-10) induces transcription of [this gene product] [HTRI, HTRIdb, DoRothEA confidence D; PMID 18786246]
26. SP1 (Transcription factor Sp1) induces transcription of [this gene product] [ExTRI, RegNetwork, TRED, TRRUST, DoRothEA confidence A; PMID 10962555]
27. Binding partners, no direction known: ACTB [HPRD, SPIKE; PMID 9739080, 16713569]; APOBEC3G [HPRD, SPIKE; PMID 16169070, 16713569]; ARIH2 [HPRD, SPIKE; PMID 16169070, 16713569]; ARL15 [HPRD, SPIKE; PMID 16169070, 16713569]; ATP5F1C [HPRD, SPIKE; PMID 16169070, 16713569]; ATRX [HPRD, SPIKE; PMID 16169070, 16713569]; BARD1 [HPRD, SPIKE; PMID 15383276, 16713569]; BCCIP [HPRD, SPIKE; PMID 16169070, 16713569]; BLOC1S1 [HPRD, SPIKE; PMID 16169070, 16713569]; BMI1 [HPRD, SPIKE; PMID 16169070, 16713569]; BTBD2 [HPRD, SPIKE; PMID 16169070, 16713569]; CACNB4 [HPRD, SPIKE; PMID 16169070, 16713569]; CAPZB [HPRD, SPIKE; PMID 16169070, 16713569]; CDK5RAP2 [HPRD, SPIKE; PMID 16169070, 16713569]; CGA [HPRD, SPIKE; PMID 16169070, 16713569]; CHD3 [HPRD, Lit-BM-17, SPIKE; PMID 15383276, 16169070, 16713569]; COX6C [HPRD, SPIKE; PMID 16169070, 16713569]; CRCT1 [HPRD, SPIKE; PMID 16169070, 16713569]; CRELD1 [HPRD, SPIKE; PMID 16169070, 16713569]; CSTA [HPRD, SPIKE; PMID 16169070, 16713569]; DNAJB11 [HPRD, Lit-BM-17, SPIKE; PMID 16169070, 21900206, 16713569]; DUSP12 [HPRD, SPIKE; PMID 16169070, 16713569]; EIF3F [HPRD, SPIKE; PMID 16169070, 16713569]; EVA1A [HPRD, SPIKE; PMID 16169070, 17145710]; FEZ1 [HPRD, SPIKE; PMID 15383276, 16713569]; FTL [HPRD, SPIKE; PMID 16169070, 16713569]; GADD45G [HPRD, SPIKE; PMID 15383276, 16713569]; GIPC2 [HPRD, SPIKE; PMID 16169070]; GLYAT [HPRD, SPIKE; PMID 16169070, 16713569]; GPD1 [HPRD, SPIKE; PMID 16169070, 16713569]
28. Binding partners, no direction known: GSDME [HPRD, SPIKE; PMID 16169070, 16713569]; GSTP1 [HPRD, SPIKE; PMID 16169070, 16713569]; GTF2F1 [HPRD, SPIKE; PMID 16169070, 16713569]; HGH1 [HPRD, SPIKE; PMID 16169070, 17145710]; HSPBAP1 [HPRD, SPIKE; PMID 16169070, 16713569]; ITGAM [HINT, IntAct; PMID 28939773]; ITSN2 [HPRD, SPIKE; PMID 16169070, 16713569]; KPNB1 [HPRD, SPIKE; PMID 15383276, 16713569]; LAMA4 [HPRD, SPIKE; PMID 16169070, 16713569]; LUC7L2 [HPRD, SPIKE; PMID 16169070, 16713569]; MAD2L1BP [HPRD, SPIKE; PMID 16169070, 16713569]; MKKS [HPRD, SPIKE; PMID 16169070, 16713569]; MLLT3 [HPRD, SPIKE; PMID 16169070, 16713569]; MYCBP [HPRD, SPIKE; PMID 16169070, 16713569]; NAP1L5 [HPRD, SPIKE; PMID 16169070, 16713569]; NCAN [HPRD, SPIKE; PMID 9507007, 16713569]; P4HB [HPRD, SPIKE; PMID 16169070, 16713569]; PIAS4 [HPRD, SPIKE; PMID 15383276, 16713569]; PMF1 [HPRD, SPIKE; PMID 16169070, 16713569]; PPP2CA [HPRD, SPIKE; PMID 16169070, 16713569]; PSMB10 [HPRD, SPIKE; PMID 16169070, 16713569]; PSMD11 [HPRD, SPIKE; PMID 16169070, 16713569]; PSMD2 [HPRD, SPIKE; PMID 16169070, 16713569]; [this gene product] [HINT, HPRD; PMID 10600521, 15383276]; RACK1 [HPRD, SPIKE; PMID 16169070, 16713569]; RBM23 [HPRD, SPIKE; PMID 16169070, 16713569]; RIT1 [HPRD, SPIKE; PMID 16169070, 16713569]; RPLP1 [HPRD, SPIKE; PMID 16169070, 16713569]; SAT1 [HPRD, SPIKE; PMID 16169070, 16713569]; SGSM2 [HPRD, SPIKE; PMID 16169070, 16713569]
29. Binding partners, no direction known: SGTA [HPRD, Lit-BM-17, SPIKE; PMID 16169070, 21988832, 16713569]; SLC25A36 [HPRD, SPIKE; PMID 16169070, 17145710]; SNCAIP [HPRD, SPIKE; PMID 16169070, 16713569]; SPIN1 [HPRD, SPIKE; PMID 16169070, 16713569]; SSR1 [HPRD, SPIKE; PMID 16169070, 16713569]; STC2 [HPRD, SPIKE; PMID 16169070, 16713569]; SUPT7L [HPRD, SPIKE; PMID 16169070, 17145710]; TAC3 [HPRD, SPIKE; PMID 16169070, 16713569]; TAF1D [HPRD, Lit-BM-17, SPIKE; PMID 16169070, 21900206]; TBRG4 [HPRD, SPIKE; PMID 16169070, 16713569]; TOMM20 [HPRD, SPIKE; PMID 16169070, 16713569]; TP53BP2 [HPRD, SPIKE; PMID 16169070, 16713569]; TXNDC9 [HPRD, SPIKE; PMID 16169070, 16713569]; UBQLN4 [HPRD, Lit-BM-17, SPIKE; PMID 16169070, 16713569]; UTP3 [HPRD, SPIKE; PMID 16169070]; WFDC2 [HPRD, SPIKE; PMID 16169070, 16713569]

Intercellular roles and location: extracellular, intracellular, ligand, secreted
SignaLink pathways: Receptor tyrosine kinase

Target: PTN
Identifier: P21246
Protein name: Pleiotrophin